Caption: The Indole Glucosinolate Modification Pathway in Arabidopsis.Enzyme functions inferred from a combination of Arabidopsis T-DNA insertions and biochemical assays are shown above arrows, and further gene products that may catalyze the same reaction are shown below arrows. I3M is the product of the indole glucosinolate core pathway and acts as the substrate for hydroxylation reactions performed by members of the CYP81F subfamily of cytochrome P450s. Hydroxy intermediates are further converted to 1MO-I3M and 4MO-I3M, respectively, by IGMTs, which belong to family 2 plant O-MTs.
Paper: Metabolic Engineering in Nicotiana benthamiana Reveals Key Enzyme Functions in Arabidopsis Indole Glucosinolate Modification. Marina Pfalz, et al. Plant Cell. 2011 Feb;23(2):716-729. PMC3077789, F9
Pathway figure: Metabolic Engineering in Nicotiana benthamiana Reveals Key Enzyme Functions in Arabidopsis Indole Glucosinolate Modification
